Melatonin biosynthesis: steps and enzymes across species

Class: Aromatic compound metabolism. Curated in 14 organisms.

Sub-pathway: melatonin from serotonin
Step 1 of 2:
- Serotonin N-acetyltransferase (EC 2.3.1.87), 9 proteins: a 2-arylethylamine + acetyl-CoA = an N-acetyl-2-arylethylamine + CoA + H(+); serotonin + acetyl-CoA = N-acetylserotonin + CoA + H(+); tryptamine + acetyl-CoA = N-acetyltryptamine + CoA + H(+); 2-phenylethylamine + acetyl-CoA = N-(2-phenylethyl)acetamide + CoA + H(+); tyramine + acetyl-CoA = N-acetyltyramine + CoA + H(+)
- Acetylserotonin O-methyltransferase (EC 2.1.1.4), 8 proteins: N-acetylserotonin + S-adenosyl-L-methionine = melatonin + S-adenosyl-L-homocysteine + H(+)
- Acetylserotonin O-methyltransferase 1 (EC 2.1.1.4), 1 protein: N-acetylserotonin + S-adenosyl-L-methionine = melatonin + S-adenosyl-L-homocysteine + H(+)
- Acetylserotonin O-methyltransferase 2 (EC 2.1.1.4), 1 protein: N-acetylserotonin + S-adenosyl-L-methionine = melatonin + S-adenosyl-L-homocysteine + H(+)
- Acetylserotonin O-methyltransferase 3 (EC 2.1.1.4), 1 protein: N-acetylserotonin + S-adenosyl-L-methionine = melatonin + S-adenosyl-L-homocysteine + H(+)
- O-methyltransferase 1, chloroplastic (EC 2.1.1.4), 1 protein: N-acetylserotonin + S-adenosyl-L-methionine = melatonin + S-adenosyl-L-homocysteine + H(+)
- Serotonin N-acetyltransferase 1, chloroplastic (EC 2.3.1.87), 1 protein: serotonin + acetyl-CoA = N-acetylserotonin + CoA + H(+); tyramine + acetyl-CoA = N-acetyltyramine + CoA + H(+); tryptamine + acetyl-CoA = N-acetyltryptamine + CoA + H(+); 5-methoxytryptamine + acetyl-CoA = melatonin + CoA + H(+)
- Serotonin N-acetyltransferase 2, chloroplastic (EC 2.3.1.87), 1 protein: serotonin + acetyl-CoA = N-acetylserotonin + CoA + H(+); tyramine + acetyl-CoA = N-acetyltyramine + CoA + H(+); tryptamine + acetyl-CoA = N-acetyltryptamine + CoA + H(+); 5-methoxytryptamine + acetyl-CoA = melatonin + CoA + H(+)
- Flavone 3'-O-methyltransferase 1 (EC 2.1.1.42, 2.1.1.4, 2.1.1.68, 2.1.1.-), 1 protein: a 3'-hydroxyflavone + S-adenosyl-L-methionine = a 3'-methoxyflavone + S-adenosyl-L-homocysteine + H(+); N-acetylserotonin + S-adenosyl-L-methionine = melatonin + S-adenosyl-L-homocysteine + H(+); (E)-caffeate + S-adenosyl-L-methionine = (E)-ferulate + S-adenosyl-L-homocysteine + H(+); quercetin + S-adenosyl-L-methionine = isorhamnetin + S-adenosyl-L-homocysteine + H(+); serotonin + S-adenosyl-L-methionine = 5-methoxytryptamine + S-adenosyl-L-homocysteine + H(+)
- Arylalkylamine N-acetyltransferase-like 2 (EC 2.3.1.87, 2.3.2.-), 1 protein: a 2-arylethylamine + acetyl-CoA = an N-acetyl-2-arylethylamine + CoA + H(+); serotonin + acetyl-CoA = N-acetylserotonin + CoA + H(+); serotonin + butanoyl-CoA = N-butanoylserotonin + CoA + H(+); serotonin + hexadecanoyl-CoA = N-hexadecanoyl-serotonin + CoA + H(+); serotonin + octadecanoyl-CoA = N-octadecanoyl-serotonin + CoA + H(+); serotonin + (9Z)-octadecenoyl-CoA = N-(9Z-octadecenoyl)-serotonin + CoA + H(+); serotonin + (5Z,8Z,11Z,14Z)-eicosatetraenoyl-CoA = N-[(5Z,8Z,11Z,14Z)-eicosatetraenoyl]-serotonin + CoA + H(+); dopamine + acetyl-CoA = N-acetyldopamine + CoA + H(+); dopamine + hexadecanoyl-CoA = N-hexadecanoyl-dopamine + CoA + H(+); dopamine + (9Z)-octadecenoyl-CoA = N-(9Z-octadecanoyl)-dopamine + CoA + H(+); tyramine + acetyl-CoA = N-acetyltyramine + CoA + H(+); tyramine + butanoyl-CoA = N-butanoyltyramine + CoA + H(+); octopamine + acetyl-CoA = N-acetyloctopamine + CoA + H(+); 5-methoxytryptamine + acetyl-CoA = melatonin + CoA + H(+); 2-phenylethylamine + acetyl-CoA = N-(2-phenylethyl)acetamide + CoA + H(+); tryptamine + acetyl-CoA = N-acetyltryptamine + CoA + H(+)
- Arylalkylamine N-acetyltransferase 1 (EC 2.3.1.87), 1 protein: a 2-arylethylamine + acetyl-CoA = an N-acetyl-2-arylethylamine + CoA + H(+); serotonin + acetyl-CoA = N-acetylserotonin + CoA + H(+); dopamine + acetyl-CoA = N-acetyldopamine + CoA + H(+); tyramine + acetyl-CoA = N-acetyltyramine + CoA + H(+); octopamine + acetyl-CoA = N-acetyloctopamine + CoA + H(+); 5-methoxytryptamine + acetyl-CoA = melatonin + CoA + H(+); 2-phenylethylamine + acetyl-CoA = N-(2-phenylethyl)acetamide + CoA + H(+); tyramine + butanoyl-CoA = N-butanoyltyramine + CoA + H(+); tyramine + hexanoyl-CoA = N-hexanoyltyramine + CoA + H(+); tryptamine + acetyl-CoA = N-acetyltryptamine + CoA + H(+); dopamine + hexadecanoyl-CoA = N-hexadecanoyl-dopamine + CoA + H(+); dopamine + (9Z)-octadecenoyl-CoA = N-(9Z-octadecanoyl)-dopamine + CoA + H(+); serotonin + hexadecanoyl-CoA = N-hexadecanoyl-serotonin + CoA + H(+); serotonin + (9Z)-octadecenoyl-CoA = N-(9Z-octadecenoyl)-serotonin + CoA + H(+); serotonin + octadecanoyl-CoA = N-octadecanoyl-serotonin + CoA + H(+); serotonin + (5Z,8Z,11Z,14Z)-eicosatetraenoyl-CoA = N-[(5Z,8Z,11Z,14Z)-eicosatetraenoyl]-serotonin + CoA + H(+)
- Serotonin N-acetyltransferase 1, chloroplastic (EC 2.3.1.87, 2.3.1.-), 1 protein: a 2-arylethylamine + acetyl-CoA = an N-acetyl-2-arylethylamine + CoA + H(+)
